microRNA: oar-miR-29a
Species: Ovis aries
Database: miRTarBase
Content: experimentally tested microRNA to target interactions; genes are those of the organism named

Repressed targets with strong evidence (1):
- YAP1 (Yes1 associated transcriptional regulator): Luciferase reporter assay, Western blotting, qRT-PCR; PMID 32849826
